MNXR154348: Acyl-CoA dehydrogenase (18:1(9Z))

Reaction: (2E,9Z)-octadecadienoyl-CoA (MNXM1093488) + FADH2 (MNXM1105762) = FAD (MNXM1364149) + (9Z)-octadecenoyl-CoA (MNXM1364155)
Not balanced or not checked.
Compounds:
- (2E,9Z)-octadecadienoyl-CoA (MNXM1093488; biggM:od29coa)
- FADH2 (MNXM1105762; chebi:58307), C27H33N9O15P2, charge -2, SMILES CC1=CC2=C(C=C1C)N(C[C@H](O)[C@H](O)[C@H](O)COP(=O)([O-])OP(=O)([O-])OC[C@H]1O[C@@H](N3C=NC4=C3N=CN=C4N)[C@H](O)[C@@H]1O)C1=C(N2)C(=O)NC(=O)N1
- FAD (MNXM1364149; chebi:57692), C27H33N9O15P2, charge 0, SMILES CC1=CC2=C(C=C1C)N(C[C@H](O)[C@H](O)[C@H](O)COP(=O)(O)OP(=O)(O)OC[C@H]1O[C@@H](N3C=NC4=C3N=CN=C4N)[C@H](O)[C@@H]1O)C1=NC(=O)NC(=O)C1=N2
- (9Z)-octadecenoyl-CoA (MNXM1364155; chebi:57387), C39H64N7O17P3S, charge -4, SMILES CCCCCCCC/C=C\CCCCCCCC(=O)SCCNC(=O)CCNC(=O)[C@H](O)C(C)(C)COP(=O)([O-])OP(=O)([O-])OC[C@H]1O[C@@H](N2C=NC3=C2N=CN=C3N)[C@H](O)[C@@H]1OP(=O)([O-])[O-]

The same reaction in each source database:
- BiGG ACOADH181_9Z_m (Acyl-CoA dehydrogenase (18:1(9Z))): Flavin adenine dinucleotide reduced + (2E,9Z)-octadecadienoyl-CoA = Flavin adenine dinucleotide oxidized + Octadecenoyl-CoA (n-C18:1CoA)
